# PdxQ regulon

Organism: Delftia acidovorans SPH-1
Source: RegPrecise 3
Regulator type: Transcription factor
Size: 1 genes in 1 operons
Method: comparative genomics reconstruction; positions are relative to the first gene's start codon

Regulated operons:
- pdxO2. Site: AACTGGTCTGC-(13)-AACTGGATTTT-(3)-TTGTGCCAGGG at -49 (score 12.8). Genes: pdxO2 (Daci_2223): Pyridoxamine 5'-phosphate oxidase-related, FMN-binding.

Biological process: Pyridoxine/pyridoxal homeostasis
Effector: Pyridoxal-5-phosphate
Regulator family: GntR/MocR
Regulator locus tag: Daci_2224
Regulog: PdxQ - Comamonadaceae
